Ganglioside SB1a(d20:1(4E))

SwissLipids class SLM:000758384.
Synonyms: 3-O-sulfo-beta-D-galactosyl-(1->3)-N-acetyl-beta-D-galactosaminyl-(1->4)-(3-O-sulfo)-beta-D-galactosyl-(1->4)-beta-D-glucosyl-(1<->1')-ceramide(d20:1(4E))(2-)
Parent class: 3-O-sulfo-beta-D-galactosyl-(1->3)-N-acetyl-beta-D-galactosaminyl-(1->4)-(3-O-sulfo)-beta-D-galactosyl-(1->4)-beta-D-glucosyl-(11')-ceramide(2-)
Formula: C47H81N2O29S2R
SMILES: O[C@H]1[C@H](O[C@@H](O[C@@H]2[C@H]([C@H](O[C@@H]3[C@H](OS(=O)(=O)[O-])[C@H]([C@H](O[C@@H]4[C@H](O[C@@H](OC[C@@H]([C@@H](/C=C/CCCCCCCCCCCCCCC)O)NC(=O)*)[C@@H]([C@H]4O)O)CO)O[C@@H]3CO)O)O[C@H](CO)[C@@H]2O)NC(C)=O)[C@@H]([C@H]1OS(=O)(=O)[O-])O)CO
ChEBI: CHEBI:142176
Lipid structures in the class: 85